MNXR158376: Globoside Alpha-N-Acetylgalactosaminyltransferase

Reaction: UDP-N-acetyl-alpha-D-galactosamine (MNXM1100890) + Globoside (homo sapiens) (MNXM1104520) = UDP (MNXM1102128) + N-Acetyl-D-galactosaminyl-N-Acetyl-D-galactosaminyl-1,3-D-galactosyl-1,4-D-galactosyl-1,4-D-glucosylceramide (MNXM1104413)
Not balanced or not checked.

The same reaction in each source database:
- BiGG HMR_0810 (Globoside Alpha-N-Acetylgalactosaminyltransferase): H+ + UDP C9H11N2O12P2 + N-Acetyl-D-galactosaminyl-N-Acetyl-D-galactosaminyl-1,3-D-galactosyl-1,4-D-galactosyl-1,4-D-glucosylceramide = UDP-N-acetyl-D-galactosamine + Globoside (homo sapiens)
